A KEGG ortholog group

Reactions catalysed
- 3,4-Dihydro-7-methoxy-2-methylene-3-oxo-2H-1,4-benzoxazine-5-carboxylic acid <=> 3,4-Dihydro-7-methoxy-2-methylene-3-oxo-2H-1,4-benzoxazine-5-carbonyl-CoA (R11365)

Pathways
- Biosynthesis of enediyne antibiotics (map01059)
- Metabolic pathways (map01100)
- Biosynthesis of secondary metabolites (map01110)

Modules
- C-1027 benzoxazolinate moiety biosynthesis, chorismate => benzoxazolinyl-CoA (M00826)

Name of this ortholog: CoA-ligase
KEGG ortholog K21179
Symbol: sgcH

Cross-references
- COG: COG1541

References
- Liu W et al. Biosynthesis of the enediyne antitumor antibiotic C-1027. Science 297:1170-3 (2002) doi:10.1126/science.1072110
- Van Lanen SG et al. Biosynthesis of the enediyne antitumor antibiotic C-1027 involves a new branching point in chorismate metabolism. Proc Natl Acad Sci U S A 105:494-9 (2008) doi:10.1073/pnas.0708750105
